Functional roles, each with the reactions it catalyses.

Heme O synthase, protoheme IX farnesyltransferase (EC 2.5.1.-) COX10-CtaB
  H2O + Heme + Farnesyldiphosphate <=> PPi + hemeO (rxn08707)

The SEED subsystem above is CBSS-196164.1.peg.1690.
Class: Clustering-based subsystems > Cytochrome biogenesis